One subsystem of iCN718, a genome-scale metabolic model of Acinetobacter baumannii AYE: 11 reactions and 9 genes.

1. Beta-N-acetylhexosaminidase, cytosol, EC 3.2.1.52
   N,N'-diacetylchitobiose + H2O → 2 N-Acetyl-D-glucosamine  (cytosol)
   Genes: ABAYE_RS16285

2. Glutamine-fructose-6-phosphate transaminase, EC 2.6.1.16
   D-Fructose 6-phosphate + L-Glutamine → D-Glucosamine 6-phosphate + L-Glutamate  (cytosol)
   Genes: ABAYE_RS00990

3. Phosphoglucosamine mutase, EC 5.4.2.10
   D-Glucosamine 1-phosphate ⇌ D-Glucosamine 6-phosphate  (cytosol)
   Genes: ABAYE_RS01360

4. Glucosamine-1-phosphate N-acetyltransferase, EC 2.3.1.4, 2.3.1.157
   Acetyl-CoA + D-Glucosamine 1-phosphate → N-Acetyl-D-glucosamine 1-phosphate + Coenzyme A + H+  (cytosol)
   Genes: ABAYE_RS00995

5. UDP-N-acetylglucosamine diphosphorylase, EC 2.7.7.23
   N-Acetyl-D-glucosamine 1-phosphate + H+ + UTP C9H11N2O15P3 ⇌ Diphosphate + UDP-N-acetyl-D-glucosamine  (cytosol)
   Genes: ABAYE_RS00995

6. UDP-N-acetyl-D-glucosamine 2-epimerase (Hydrolysis), EC 5.1.3.7, 5.1.3.14, 3.2.1.183
   H2O + UDP-N-acetyl-D-glucosamine ⇌ N-Acetyl-D-mannosamine + H+ + UDP C9H11N2O12P2  (cytosol)
   Genes: ABAYE_RS05360

7. UDP-N-acetylglucosamine 2-epimerase, EC 5.1.3.14
   UDP-N-acetyl-D-glucosamine ⇌ UDP-N-acetyl-D-mannosamine  (cytosol)
   Genes: ABAYE_RS05360

8. UDP-N-acetyl-D-mannosamine oxidoreductase, EC 1.1.1.336
   H2O + 2 Nicotinamide adenine dinucleotide + UDP-N-acetyl-D-mannosamine → 3 H+ + 2 Nicotinamide adenine dinucleotide - reduced + UDP-N-acetyl-D-mannosaminouronate  (cytosol)
   Genes: ABAYE_RS18925

9. UDP-N-acetylglucosamine 1-carboxyvinyltransferase, EC 2.5.1.7
   Phosphoenolpyruvate + UDP-N-acetyl-D-glucosamine → Phosphate + UDP-N-acetyl-3-O-(1-carboxyvinyl)-D-glucosamine  (cytosol)
   Genes: ABAYE_RS15605

10. UDP-N-acetylenolpyruvoylglucosamine reductase, EC 1.3.1.98
   H+ + Nicotinamide adenine dinucleotide phosphate - reduced + UDP-N-acetyl-3-O-(1-carboxyvinyl)-D-glucosamine → Nicotinamide adenine dinucleotide phosphate + UDP-N-acetylmuramate  (cytosol)
   Genes: ABAYE_RS07990

11. UDP N acetylglucosamine 4 epimerase, EC 5.1.3.7, 5.1.3.2
   UDP-N-acetyl-D-glucosamine ⇌ UDP N acetyl D galactosamine C17H25N3O17P2  (cytosol)
   Genes: ABAYE_RS18920

Genes: ABAYE_RS00995, ABAYE_RS05360, ABAYE_RS18925, ABAYE_RS15605, ABAYE_RS07990, ABAYE_RS16285, ABAYE_RS18920, ABAYE_RS00990, ABAYE_RS01360

Subsystem: Aminosugars metabolism